N-(4-Aminobutylidene)-[enzyme]-lysine (cpd14585) in ModelSEED biochemistry

formula C11H22N4O2R2, charge 2, mass 242.0; SMILES *NC(=O)[C@H](CCCC/[NH+]=C/CCC[NH3+])NC(*)=O

Synonyms: N-(4-Aminobutylidene)-[eIF5A-precursor]-lysine

KEGG C15854

Formed in:
- [enzyme]-lysine + Dehydrospermidine <=> 1,3-Propanediamine + N-(4-Aminobutylidene)-[enzyme]-lysine (rxn07310, EC 2.5.1.46)
- [enzyme]-lysine + N-(4-Aminobutylidene)-[enzyme]-lysine <=> [enzyme]-lysine + N-(4-Aminobutylidene)-[enzyme]-lysine (rxn60733)
Consumed in:
- NADH + H+ + N-(4-Aminobutylidene)-[enzyme]-lysine <=> NAD + [eIF5A-precursor]-deoxyhypusine (rxn07309, EC 2.5.1.46)